Caption: The TusA protein is proposed as a central sulfur carrier in the cytoplasm and collects sulfur stemming from the oxidation of organic and reduced inorganic sulfur compounds like DMS, methanethiol, sulfide or thiosulfate (; ). A complex of Hdr-like proteins containing non-cubane [4Fe-4S] clusters (red diamonds) that serve as the (hetero)disulfide-reducing active site as well as regular [4Fe-4S] clusters (orange boxes) and FAD oxidizes the protein-bound sulfur to sulfite. In the course of the reaction two of the four electrons released per reaction cycle may serve as reductants for dihydrolipoyl formation on LpbA. Dihydrolipoyl dehydrogenase (indicated here as component E3 of the pyruvate dehydrogenase complex) then catalyzes reoxidation of the cofactor to lipoamide and concomitant reduction of NAD+.
Paper: Lipoate-binding proteins and specific lipoate-protein ligases in microbial sulfur oxidation reveal an atpyical role for an old cofactor. Xinyun Cao, et al. eLife. 2018;7:e37439. PMC6067878, F8
Pathway figure: Proposed function of LbpA proteins in the Hdr-like pathway of sulfur oxidation
